Possible Caenorhabditis elegans genes, matched automatically to the figure's text: dop-3, gpa-12, egl-30, goa-1, rhgf-1, egl-8, dgk-1, erh-1, rho-1, unc-13, gsa-1, unc-64

Caption: GPA-12 is a fourth G-protein pathway acting through RHGF-1 and RHO-1 to regulate ACh release in C. elegans cholinergic motor neurons. Our data suggest that GPA-12 (Gα12) acts within motor neurons to stimulate ACh release as do EGL-30 (Gαq) and GSA-1 (Gαs) (underlined), whereas GOA-1 (Gαo) acts to inhibit release (shaded). EGL-30, GOA-1, and GPA-12 pathways converge to regulate levels of diacylglycerol (DAG), GSA-1 appears to act downstream of DAG. DAG recruits UNC-13 to release sites and the accumulation of UNC-13 at release sites correlates with increases in ACh release. RHO-1 is also able to increase ACh release by inhibiting DGK-1 and by a second presynaptic pathway independent of DGK-1 inhibition and of DAG binding to UNC-13. The UNC-13-independent pathway is not activated by GPA-12, suggesting two distinct pools of RHO-1 may exist. This model is derived from data from the following papers (; ; ; ; ; ; ; ; ; ).
Paper: The Gα12-RGS RhoGEF-RhoA signalling pathway regulates neurotransmitter release in C. elegans. Emma Hiley, et al. EMBO J. 2006 Dec 13;25(24):5884-5895. PMC1698903, Figure 7
Pathway figure: GPA-12 is a fourth G-protein pathway acting through RHGF-1 and RHO-1 to regulate ACh release in C
